GLRX3 (glutaredoxin 3)
Signalling relations curated in SPIKE. Organism: Homo sapiens.

- Upstream: MYC activates (+) GLRX3 by transcription regulation. MYC putative target genes [Zeller 2006, PMID 17093053]
- Interacts with: EFEMP2 (IP) [PMID 16189514, 16713569]; ZNF512B (Y2H) [PMID 15231748]; RGS20 (Y2H) [PMID 17145710, 17353931]; NADK (IP) [PMID 16189514]; KRTAP4-12 (IP) [PMID 16189514, 16713569]; FRA10AC1 (IP) [PMID 16169070]; PRKCQ (Y2H) [PMID 10636891, 17145710]; IKBKE (Y2H) [PMID 17145710, 17353931]; PRKD2 (Y2H) [PMID 15231748]; TNIK (Y2H) [PMID 17145710]; CIAPIN1 (IP) [PMID 16189514]; HEXD (Y2H) [PMID 16169070, 17145710]; ADAMTSL4 (IP) [PMID 16189514]; PLSCR1 (IP) [PMID 16189514, 16713569]